Curated chemical-gene interactions, Comparative Toxicogenomics Database
Organism: Oryctolagus cuniculus

Interactions in context:
- the compound inhibits the reaction [4-hydroxy-2-nonenal binds to PDGFRB protein] (PMID 16527993)

Compound: Hydralazine (MeSH D006830)
